Organism: Methylobacter tundripaludum (strain ATCC BAA-1195 / DSM 17260 / SV96)

Sub-pathway: O-succinyl-L-homoserine from L-homoserine
Step 1 of 1: Homoserine O-succinyltransferase, gene metAS, UniProt G3ISL7, EC 2.3.1.46
  L-homoserine + succinyl-CoA = O-succinyl-L-homoserine + CoA [RHEA:22008] PMID:28581482
  Location: Cytoplasm
  Evidence for the pathway: by sequence model

Pathway: L-methionine biosynthesis via de novo pathway (amino-acid biosynthesis) in Methylobacter tundripaludum (strain ATCC BAA-1195 / DSM 17260 / SV96).
